Regulon: MtlR regulon
Organism: Staphylococcus carnosus subsp. carnosus TM300
Source: RegPrecise 3
Regulator type: Transcription factor
Regulation mode: activator
Size: 4 genes in 1 operons
Method: comparative genomics reconstruction; positions are relative to the first gene's start codon
Biological process: Mannitol utilization
Effector: MtlA, mannitol-specific enzyme IICB PTS component; HPr, phosphocarrier protein
Regulator family: BglG
Regulator locus tag: Sca_1659
Regulog: MtlR - Staphylococcaceae

Regulated operons:
- mtlF-mtlR-mtlA-mtlD. Site: ATGGCAACAATTCAGTGACAA at -105 (score 5.3). Genes: mtlF (Sca_1658): mannitol specific PTS system, IIBC component; mtlR (Sca_1659): transcriptional activator of mannitol operon, BglG family; mtlA (Sca_1660): mannitol specific PTS system, IIA component; mtlD (Sca_1661): mannitol-1-phosphate 5-dehydrogenase.
